EC 4.2.3.39: epi-cedrol synthase (BRENDA)
Reaction: (2E,6E)-farnesyl diphosphate + H2O = 8-epi-cedrol + diphosphate
Class: Lyases > Carbon-oxygen lyases > Acting on phosphates
Synonyms: 8-epicedrol synthase, epicedrol synthase, sesquiterpene cyclase
KEGG pathways: Biosynthesis of secondary metabolites; Sesquiterpenoid and triterpenoid biosynthesis

Protein:
- Artemisia annua [Jackson 2003]
- ECS1 (Q9LLR9); Artemisia annua [Mercke 1999, Feng 2009, Shinde 2016]
- ECS1 (Q9LLR9) (gene ecs1); Artemisia annua [Hua 1999]

Reaction and mechanism:
- (2E,6E)-farnesyl diphosphate + H2O = 8-epi-cedrol + diphosphate (reaction mechanism and cyclization of 8-epi-cedrol. Allylic carbocation formation, isomerization to nerolidyl diphosphate, and cyclization generate the monocyclic bisabolyl cation, a hydride shift is followed by two cyclizations to yield the cedryl cation, and the reaction is terminated by quenching the tricyclic cation with a hydroxide equivalent to form 8-epicedrol, overview); Artemisia annua [Hua 1999]
- (2E,6E)-farnesyl diphosphate + H2O = 8-epi-cedrol + diphosphate (reaction mechanism, overview); Artemisia annua [Mercke 1999]

Natural substrates and products:
- Sesquiterpene cyclases or synthases catalyze the conversion of the isoprenoid intermediate farnesyl diphosphate to various sesquiterpene structural types; Artemisia annua [Mercke 1999]
- (2E,6E)-farnesyl diphosphate + H2O -> 8-epi-cedrol + diphosphate; Artemisia annua [Jackson 2003]
- (2E,6E)-farnesyl diphosphate + H2O -> 8-epi-cedrol + diphosphate (the enzyme is involved in the artemisinin biosynthesis pathway, overview); Artemisia annua [Hua 1999, Mercke 1999]
- (2E,6E)-farnesyl diphosphate -> 8-epi-cedrol + diphosphate; Artemisia annua [Shinde 2016]

Substrates and products:
- product formation specificity, overview. Native epi-cedrol synthase is not active with geranylgeranyl diphosphate as substrate. The recombinant enzyme catalyzes the formation of both olefinic sesquiterpene, i.e. 57% alpha-cedrene, 13% beta-cedrene, 5% (E)-beta-farnesene , 1% alpha-acoradiene, 8% (E)-alpha-bisabolene, and 16% of three unknown olefins, but mainly oxygenates sesquiterpenes, 97% of total sesquiterpene generated, composed of 96% epi-cedrol and 4% cedrol, from farnesyl diphosphate, GC-MS product analysis, overview; Artemisia annua [Mercke 1999]
- (2E,6E)-farnesyl diphosphate + H2O -> 8-epi-cedrol + diphosphate (the native enzyme is specific for farnesyl diphosphate as substrate); Artemisia annua [Mercke 1999]
- (2E,6E)-farnesyl diphosphate + H2O -> 8-epi-cedrol + diphosphate (the native enzyme is specifically producing 8-epi-cedrol, but the enzyme recombinantly expressed in Escherichia coli also produces cedrol, with 8-epi-cedrol and cedrol in a 96:4 ratio, GC-MS product analysis, overview); Artemisia annua [Hua 1999]
- geranyl diphosphate + H2O -> ? + diphosphate (geranyl diphosphate is converted to monoterpenes by the recombinant enzyme at a rate of about 15% of that observed with farnesyl diphosphate as substrate); Artemisia annua [Mercke 1999]

Metals and ions:
- Mg2+ (activates at 2 mM); Artemisia annua [Mercke 1999]
- Mg2+ (used in assay conditions); Artemisia annua [Shinde 2016]
- Mn2+ (highly activating at 0.060 mM, inhibiting at 0.12 mM); Artemisia annua [Mercke 1999]

Inhibitors (-):
- Mn2+ (highly activating at 0.060 mM, inhibiting at 0.12 mM); Artemisia annua [Mercke 1999]

KM:
- 0.0004 mM for (2E,6E)-farnesyl diphosphate (pH 7.0, 25°C, recombinant enzyme); Artemisia annua [Mercke 1999]
- 0.0013 mM for (2E,6E)-farnesyl diphosphate (pH 9.0, 25°C, recombinant enzyme); Artemisia annua [Mercke 1999]

Source tissue:
- leaf; Artemisia annua [Mercke 1999]

Subunits:
- x * 63500, about, sequence calculation; Artemisia annua [Mercke 1999]
- x * 64400, SDS-PAGE; Artemisia annua [Shinde 2016]

Molecular weight:
- 63500 Da (x * 63500, about, sequence calculation); Artemisia annua [Mercke 1999]

pH optimum:
- 8 (assay at); Artemisia annua [Hua 1999]
- 8.5-9 (alcohol product formation); Artemisia annua [Mercke 1999]

pH range:
- 6.3-9; Artemisia annua [Mercke 1999]

Temperature optimum:
- 22 °C (assay at room temperature); Artemisia annua [Hua 1999]
- 25 °C (assay at); Artemisia annua [Mercke 1999]

pI:
- 4.94 (sequence calculation); Artemisia annua [Mercke 1999]

Cloning:
- cloning from a cDNA library, DNA and amino acid sequence determination and analysis, expression in Escherichia coli strain XL1-Blue; Artemisia annua [Mercke 1999]
- expressed in Escherichia coli BL21(DE3) cells; Artemisia annua [Shinde 2016]
- functional expression in Saccharomyces cerevisiae, native mating type alpha yeast strain JBY574 and constructed strain EHY42, leading to production of sesquiterpenes in yeast. Expressing epi-cedrol synthase in the upc2-1 mutant CJ-2A actually decreases foreign sesquiterpene yields relative to wild-type strain. FPP is apparently less accessible to the epi-cedrol synthase in the upc2-1 mutant, overview. Mating type influences foreign sesquiterpene production, overview; Artemisia annua [Jackson 2003]
- homology-based cloning from a cDNA library, DNA and amino acid sequence determination and analysis, cloning and expression in Escherichia coli strains DH5alpha and BL21(DE3), respectively; Artemisia annua [Hua 1999]

Names used:
- 8-epicedrol synthase; Artemisia annua [Hua 1999, Feng 2009]
- EPCS; Artemisia annua [Shinde 2016]
- epicedrol synthase; Artemisia annua [Shinde 2016]
- sesquiterpene cyclase; Artemisia annua [Mercke 1999]

References:
[Hua 1999] Hua, L.; Matsuda, S.P. The molecular cloning of 8-epicedrol synthase from Artemisia annua (1999), Arch. Biochem. Biophys., 369, 208-212.
[Mercke 1999] Mercke, P.; Crock, J.; Croteau, R.; Brodelius, P.E. Cloning, expression, and characterization of epi-cedrol synthase, a sesquiterpene cyclase from Artemisia annua L (1999), Arch. Biochem. Biophys., 369, 213-222.
[Jackson 2003] Jackson, B.E.; Hart-Wells, E.A.; Matsuda, S.P. Metabolic engineering to produce sesquiterpenes in yeast (2003), Org. Lett., 5, 1629-1632.
[Feng 2009] Feng, L.; Yang, R.; Yang, X.; Zeng, X.; Lu, W.; Zeng, Q. Synergistic re-channeling of mevalonate pathway for enhanced artemisinin production in transgenic Artemisia annua (2009), Plant Sci., 177, 57-67.
[Shinde 2016] Shinde, S.; Navale, G.; Said, M.; Thulasiram, H. Stereoselective quenching of cedryl carbocation in epicedrol biosynthesis (2016), Tetrahedron Lett., 57, 1161-1164 .